1-(2-methyl-4-methoxyphenyl)-4-((2-hydroxyethyl)amino)-6-trifluoromethoxy-2,3-dihydropyrrolo(3,2-c)quinoline
Homo sapiens, Comparative Toxicogenomics Database, MeSH C439392

1-(2-methyl-4-methoxyphenyl)-4-((2-hydroxyethyl)amino)-6-trifluoromethoxy-2,3-dihydropyrrolo(3,2-c)quinoline results in decreased activity of protein:
- CYP1A2 (PMID 15585365)

Interactions in context:
- CYP2C9 protein results in decreased methylation of 1-(2-methyl-4-methoxyphenyl)-4-((2-hydroxyethyl)amino)-6-trifluoromethoxy-2,3-dihydropyrrolo(3,2-c)quinoline (PMID 15585365)
- CYP2D6 protein results in decreased methylation of 1-(2-methyl-4-methoxyphenyl)-4-((2-hydroxyethyl)amino)-6-trifluoromethoxy-2,3-dihydropyrrolo(3,2-c)quinoline (PMID 15585365)
- CYP3A4 protein results in increased oxidation of 1-(2-methyl-4-methoxyphenyl)-4-((2-hydroxyethyl)amino)-6-trifluoromethoxy-2,3-dihydropyrrolo(3,2-c)quinoline (PMID 15585365)
